Ingenuity pathway analysis (IPA) of CDF driven pathway changes in BxPC-3 cells
Network modeling of CDF treated pancreatic cancer cells reveals a novel c-myc-p73 dependent apoptotic mechanism. Asfar S Azmi, et al. Am J Transl Res. 2011 Aug 15;3(4):374-382. PMC3158739, Figure 1

Ingenuity pathway analysis (IPA) of CDF driven pathway changes in BxPC-3 cells. BxPc-3 cells were seeded in triplicate 100 mm plates and treated with CDF (500 nM) for 24 hrs. RNA was isolated using our previously published reports [,]. Microarrays were run using the Human HT-12 microarrays. The microarray data was fed into the IPA software and networks were mapped under defined conditions as described elsewhere [,]. Note: activation of c-Myc hub.

Text mining of the figure suggests these Homo sapiens genes: CAV2, ABCG2, COL3A1, ARAF, SPARC, PTPN12, DFFB, HTATIP2, CTNNB1, MYC, MIRLET7E, TRIM71
